Regulated entity: EPO
Type: protein
Organism: Homo sapiens
Identifier: P01588
Protein name: Erythropoietin

Curated causal relations that act on it:
1. HIF1A (Hypoxia-inducible factor 1-alpha) up-regulates the quantity of EPO by transcriptional regulation.
  Evidence (PMID 8756616; Homo sapiens): We demonstrate the involvement of HIF-1 in the activation of VEGF transcription. VEGF 5'-flanking sequences mediated transcriptional activation of reporter gene expression in hypoxic Hep3B cells
2. HIF1A (Hypoxia-inducible factor 1-alpha) increases the expression of EPO by transcriptional regulation.
  Evidence (PMID 8663540): Hypoxia-inducible factor 1 (HIF-1) is a heterodimeric basic helix-loop-helix transcription factor that regulates hypoxia-inducible genes including the human erythropoietin (EPO) gene.